Organism: Bacillus subtilis 168
Source: SubtiWiki

Genes in order:
1. yjbL (BSU_11590): unknown
2. sasB (BSU_11600): (p)ppGpp synthetase
3. nadF (BSU_11610): inorganic polyphosphate/ATP-NAD kinase
4. yjbO (BSU_11620): pseudouridylate synthase

Operon: yjbL to yjbO operon
